A drug

## Properties
* Formula: C15H21NO4
* Exact mass: 279.1471
* Mol weight: 279.33

## Efficacy
* Analgesic, Anti-inflammatory, Antipyretic, Antirheumatic, Antiplatelet, COX inhibitor

## Targets
* PTGS1 (COX1)
* PTGS2 (COX2)

## Pathways of the targets
* Arachidonic acid metabolism (hsa00590)

## Class
* Blood modifier agent
* DG01950  Antithrombotic agent
* DG01712  Antiplatelet agent
* Anti-inflammatory
* DG01504  Nonsteroidal anti-inflammatory drug (NSAID)
* DG01909  Anti-inflammatory drug, salicylic acid derivatives

This drug is Aspirin trelamine (USAN).
KEGG drug D12595

## Classification
* Anatomical Therapeutic Chemical (ATC) classification > A ALIMENTARY TRACT AND METABOLISM > A01 STOMATOLOGICAL PREPARATIONS > A01A STOMATOLOGICAL PREPARATIONS > A01AD Other agents for local oral treatment > A01AD05 Acetylsalicylic acid
* Anatomical Therapeutic Chemical (ATC) classification > B BLOOD AND BLOOD FORMING ORGANS > B01 ANTITHROMBOTIC AGENTS > B01A ANTITHROMBOTIC AGENTS > B01AC Platelet aggregation inhibitors excl. heparin > B01AC06 Acetylsalicylic acid
* Anatomical Therapeutic Chemical (ATC) classification > N NERVOUS SYSTEM > N02 ANALGESICS > N02B OTHER ANALGESICS AND ANTIPYRETICS > N02BA Salicylic acid and derivatives > N02BA01 Acetylsalicylic acid
* Drug groups > Blood modifier agent > DG01950  Antithrombotic agent > DG01712  Antiplatelet agent > DG00015  Acetylsalicylic acid
* Drug groups > Anti-inflammatory > DG01504  Nonsteroidal anti-inflammatory drug (NSAID) > DG01909  Anti-inflammatory drug, salicylic acid derivatives > DG00015  Acetylsalicylic acid
* Target-based classification of drugs > Enzymes > Oxidoreductases (EC1) > Prostaglandin synthase > PTGS1 (COX1)
* Target-based classification of drugs > Enzymes > Oxidoreductases (EC1) > Prostaglandin synthase > PTGS2 (COX2)

## Comment
* Treatment of diseases that are treated with aspirin, anti-inflammatory, analgesic, fever reduction, cardiovascular diseases, etc.
* ATC code: A01AD05 B01AC06 N02BA01
* Chemical structure group: DG00015
* Product (DG00015): D00109<JP>

## Cross-references
* CAS: 7194-12-9
* PubChem: 497621008
